Chlorpyrifos
Salmo salar, Comparative Toxicogenomics Database, MeSH D004390

Chlorpyrifos results in increased expression of mRNA:
- FABP3, PPARA (PMID 31536758)

Interactions in context:
- [Arachidonic Acid co-treated with Chlorpyrifos] results in increased expression of FABP3 mRNA (PMID 31536758)
- [Arachidonic Acid co-treated with Eicosapentaenoic Acid co-treated with Chlorpyrifos] results in increased expression of FABP3 mRNA (PMID 31536758)
- [Arachidonic Acid co-treated with Eicosapentaenoic Acid co-treated with Chlorpyrifos] results in increased expression of PPARA mRNA (PMID 31536758)

Effects on cell and tissue processes:
- Chlorpyrifos results in decreased cysteine biosynthetic process, in Hepatocytes (PMID 31536758)
- [Chlorpyrifos results in decreased cysteine biosynthetic process] which results in decreased abundance of cysteine-glutathione disulfide, in Hepatocytes (PMID 31536758)
- [Chlorpyrifos results in decreased cysteine biosynthetic process] which results in decreased abundance of hypotaurine, in Hepatocytes (PMID 31536758)
- [Chlorpyrifos results in decreased cysteine biosynthetic process] which results in decreased abundance of Taurine, in Hepatocytes (PMID 31536758)
- Arachidonic Acid inhibits the reaction [[Chlorpyrifos results in decreased glucose metabolic process] which results in decreased abundance of Lactic Acid], in Hepatocytes (PMID 31536758)
- Chlorpyrifos results in decreased glucose metabolic process, in Hepatocytes (PMID 31536758)
- [Chlorpyrifos results in decreased glucose metabolic process] which results in decreased abundance of Dihydroxyacetone Phosphate, in Hepatocytes (PMID 31536758)
- [Chlorpyrifos results in decreased glucose metabolic process] which results in decreased abundance of fructose-1,6-diphosphate, in Hepatocytes (PMID 31536758)
- [Chlorpyrifos results in decreased glucose metabolic process] which results in decreased abundance of Lactic Acid, in Hepatocytes (PMID 31536758)
- Eicosapentaenoic Acid inhibits the reaction [[Chlorpyrifos results in decreased glucose metabolic process] which results in decreased abundance of Lactic Acid], in Hepatocytes (PMID 31536758)
- Chlorpyrifos results in decreased glutathione biosynthetic process, in Hepatocytes (PMID 31536758)
- Chlorpyrifos results in decreased glycogen metabolic process, in Hepatocytes (PMID 31536758)
- [Chlorpyrifos results in decreased glycogen metabolic process] which results in decreased abundance of maltopentaose, in Hepatocytes (PMID 31536758)
- [Chlorpyrifos results in decreased glycogen metabolic process] which results in decreased abundance of Maltose, in Hepatocytes (PMID 31536758)
- [Chlorpyrifos results in decreased glycogen metabolic process] which results in decreased abundance of maltotetraose, in Hepatocytes (PMID 31536758)
- [Chlorpyrifos results in decreased glycogen metabolic process] which results in decreased abundance of maltotriose, in Hepatocytes (PMID 31536758)
- [Chlorpyrifos co-treated with Arachidonic Acid co-treated with Eicosapentaenoic Acid] results in increased lipid droplet formation, in Hepatocytes (PMID 31536758)
- [Chlorpyrifos co-treated with Arachidonic Acid] results in increased lipid droplet formation, in Hepatocytes (PMID 31536758)
- [Chlorpyrifos co-treated with Eicosapentaenoic Acid] results in increased lipid droplet formation, in Hepatocytes (PMID 31536758)
- [Chlorpyrifos co-treated with Arachidonic Acid] results in increased monoacylglycerol biosynthetic process, in Hepatocytes (PMID 31536758)
- [[Chlorpyrifos co-treated with Arachidonic Acid] results in increased monoacylglycerol biosynthetic process] which results in increased abundance of 2-oleoylglycerol, in Hepatocytes (PMID 31536758)
- [[Chlorpyrifos co-treated with Arachidonic Acid] results in increased monoacylglycerol biosynthetic process] which results in increased abundance of 2-palmitoylglycerol, in Hepatocytes (PMID 31536758)
- [Chlorpyrifos co-treated with Eicosapentaenoic Acid co-treated with Arachidonic Acid] results in increased monoacylglycerol biosynthetic process, in Hepatocytes (PMID 31536758)
- [[Chlorpyrifos co-treated with Eicosapentaenoic Acid co-treated with Arachidonic Acid] results in increased monoacylglycerol biosynthetic process] which results in increased abundance of 1-arachidonylglycerol, in Hepatocytes (PMID 31536758)
- [[Chlorpyrifos co-treated with Eicosapentaenoic Acid co-treated with Arachidonic Acid] results in increased monoacylglycerol biosynthetic process] which results in increased abundance of 2-palmitoylglycerol, in Hepatocytes (PMID 31536758)
- [[Chlorpyrifos co-treated with Eicosapentaenoic Acid co-treated with Arachidonic Acid] results in increased monoacylglycerol biosynthetic process] which results in increased abundance of glyceryl 2-arachidonate, in Hepatocytes (PMID 31536758)
- [Chlorpyrifos co-treated with Eicosapentaenoic Acid] results in increased monoacylglycerol biosynthetic process, in Hepatocytes (PMID 31536758)
- [[Chlorpyrifos co-treated with Eicosapentaenoic Acid] results in increased monoacylglycerol biosynthetic process] which results in increased abundance of 1-arachidonylglycerol, in Hepatocytes (PMID 31536758)
- [[Chlorpyrifos co-treated with Eicosapentaenoic Acid] results in increased monoacylglycerol biosynthetic process] which results in increased abundance of 2-oleoylglycerol, in Hepatocytes (PMID 31536758)
- [[Chlorpyrifos co-treated with Eicosapentaenoic Acid] results in increased monoacylglycerol biosynthetic process] which results in increased abundance of 2-palmitoylglycerol, in Hepatocytes (PMID 31536758)
- [[Chlorpyrifos co-treated with Eicosapentaenoic Acid] results in increased monoacylglycerol biosynthetic process] which results in increased abundance of glyceryl 2-arachidonate, in Hepatocytes (PMID 31536758)
- Chlorpyrifos results in increased monoacylglycerol biosynthetic process, in Hepatocytes (PMID 31536758)
- [Chlorpyrifos results in increased monoacylglycerol biosynthetic process] which results in increased abundance of 1-arachidonylglycerol, in Hepatocytes (PMID 31536758)
- [Chlorpyrifos results in increased monoacylglycerol biosynthetic process] which results in increased abundance of 2-oleoylglycerol, in Hepatocytes (PMID 31536758)
- [Chlorpyrifos results in increased monoacylglycerol biosynthetic process] which results in increased abundance of 2-palmitoylglycerol, in Hepatocytes (PMID 31536758)
- [Chlorpyrifos results in increased monoacylglycerol biosynthetic process] which results in increased abundance of glyceryl 2-arachidonate, in Hepatocytes (PMID 31536758)
- [Chlorpyrifos co-treated with Arachidonic Acid] affects unsaturated fatty acid biosynthetic process, in Hepatocytes (PMID 31536758)
- [[Chlorpyrifos co-treated with Arachidonic Acid] affects unsaturated fatty acid biosynthetic process] which results in decreased abundance of alpha-Linolenic Acid, in Hepatocytes (PMID 31536758)
- [[Chlorpyrifos co-treated with Arachidonic Acid] affects unsaturated fatty acid biosynthetic process] which results in decreased abundance of Docosahexaenoic Acids, in Hepatocytes (PMID 31536758)
- [[Chlorpyrifos co-treated with Arachidonic Acid] affects unsaturated fatty acid biosynthetic process] which results in decreased abundance of docosapentaenoic acid, in Hepatocytes (PMID 31536758)
- [[Chlorpyrifos co-treated with Arachidonic Acid] affects unsaturated fatty acid biosynthetic process] which results in decreased abundance of Eicosapentaenoic Acid, in Hepatocytes (PMID 31536758)
- [[Chlorpyrifos co-treated with Arachidonic Acid] affects unsaturated fatty acid biosynthetic process] which results in decreased abundance of Linoleic Acid, in Hepatocytes (PMID 31536758)
- [[Chlorpyrifos co-treated with Arachidonic Acid] affects unsaturated fatty acid biosynthetic process] which results in decreased abundance of stearidonic acid, in Hepatocytes (PMID 31536758)
- [[Chlorpyrifos co-treated with Arachidonic Acid] affects unsaturated fatty acid biosynthetic process] which results in increased abundance of adrenic acid, in Hepatocytes (PMID 31536758)
- [[Chlorpyrifos co-treated with Arachidonic Acid] affects unsaturated fatty acid biosynthetic process] which results in increased abundance of docosapentaenoic acid, in Hepatocytes (PMID 31536758)
- [[Chlorpyrifos co-treated with Eicosapentaenoic Acid] affects unsaturated fatty acid biosynthetic process] which results in decreased abundance of alpha-Linolenic Acid, in Hepatocytes (PMID 31536758)
- [[Chlorpyrifos co-treated with Eicosapentaenoic Acid] affects unsaturated fatty acid biosynthetic process] which results in decreased abundance of Arachidonic Acid, in Hepatocytes (PMID 31536758)
- [[Chlorpyrifos co-treated with Eicosapentaenoic Acid] affects unsaturated fatty acid biosynthetic process] which results in decreased abundance of Docosahexaenoic Acids, in Hepatocytes (PMID 31536758)
- [[Chlorpyrifos co-treated with Eicosapentaenoic Acid] affects unsaturated fatty acid biosynthetic process] which results in decreased abundance of Linoleic Acid, in Hepatocytes (PMID 31536758)
- [[Chlorpyrifos co-treated with Eicosapentaenoic Acid] affects unsaturated fatty acid biosynthetic process] which results in decreased abundance of stearidonic acid, in Hepatocytes (PMID 31536758)
- [[Chlorpyrifos co-treated with Eicosapentaenoic Acid] affects unsaturated fatty acid biosynthetic process] which results in increased abundance of docosapentaenoic acid, in Hepatocytes (PMID 31536758)
- [Chlorpyrifos co-treated with Eicosapentaenoic Acid co-treated with Arachidonic Acid] affects unsaturated fatty acid biosynthetic process, in Hepatocytes (PMID 31536758)
- [[Chlorpyrifos co-treated with Eicosapentaenoic Acid co-treated with Arachidonic Acid] affects unsaturated fatty acid biosynthetic process] which results in decreased abundance of alpha-Linolenic Acid, in Hepatocytes (PMID 31536758)
- [[Chlorpyrifos co-treated with Eicosapentaenoic Acid co-treated with Arachidonic Acid] affects unsaturated fatty acid biosynthetic process] which results in decreased abundance of Docosahexaenoic Acids, in Hepatocytes (PMID 31536758)
- [[Chlorpyrifos co-treated with Eicosapentaenoic Acid co-treated with Arachidonic Acid] affects unsaturated fatty acid biosynthetic process] which results in decreased abundance of Linoleic Acid, in Hepatocytes (PMID 31536758)
- [[Chlorpyrifos co-treated with Eicosapentaenoic Acid co-treated with Arachidonic Acid] affects unsaturated fatty acid biosynthetic process] which results in decreased abundance of stearidonic acid, in Hepatocytes (PMID 31536758)
- [[Chlorpyrifos co-treated with Eicosapentaenoic Acid co-treated with Arachidonic Acid] affects unsaturated fatty acid biosynthetic process] which results in increased abundance of adrenic acid, in Hepatocytes (PMID 31536758)
- Chlorpyrifos results in decreased unsaturated fatty acid biosynthetic process, in Hepatocytes (PMID 31536758)
- [Chlorpyrifos results in decreased unsaturated fatty acid biosynthetic process] which results in decreased abundance of adrenic acid, in Hepatocytes (PMID 31536758)
- [Chlorpyrifos results in decreased unsaturated fatty acid biosynthetic process] which results in decreased abundance of alpha-Linolenic Acid, in Hepatocytes (PMID 31536758)
- [Chlorpyrifos results in decreased unsaturated fatty acid biosynthetic process] which results in decreased abundance of Arachidonic Acid, in Hepatocytes (PMID 31536758)
- [Chlorpyrifos results in decreased unsaturated fatty acid biosynthetic process] which results in decreased abundance of Docosahexaenoic Acids, in Hepatocytes (PMID 31536758)
- [Chlorpyrifos results in decreased unsaturated fatty acid biosynthetic process] which results in decreased abundance of docosapentaenoic acid, in Hepatocytes (PMID 31536758)
- [Chlorpyrifos results in decreased unsaturated fatty acid biosynthetic process] which results in decreased abundance of Eicosapentaenoic Acid, in Hepatocytes (PMID 31536758)
- [Chlorpyrifos results in decreased unsaturated fatty acid biosynthetic process] which results in decreased abundance of stearidonic acid, in Hepatocytes (PMID 31536758)
